Organism: Homo sapiens
Assembly: Heterotetramer

Components:
1. VPS37D (Vacuolar protein sorting-associated protein 37D, UniProt Q86XT2), 1 copy
2. TSG101 (Tumor susceptibility gene 101 protein, UniProt Q99816), 1 copy
3. UBAP1 (Ubiquitin-associated protein 1, UniProt Q9NZ09), 1 copy
4. VPS28 (Vacuolar protein sorting-associated protein 28 homolog, UniProt Q9UK41), 1 copy

Reactome: R-HSA-184398
Evidence: biological system reconstruction evidence based on paralogy evidence used in manual assertion (ECO:0005546)
References: PMID 21757351, PMID 22405001, PMID 32424346, PMID 17145965, PMID 18005716

Complex: ESCRT-I complex, VPS37D-UBAP1 variant
Complex Portal accession: CPX-7203

The ESCRT machinery, consisting of ESCRT-0 (this complex), -I, -II (CPX-2506), -III (CPX-329) and -IV (VPS4A/B complex, CPX-338) has been implicated in membrane scission steps, transforming a single, continuous bilayer into two distinct bilayers, either from within the neck of a vesicle budding away from the cytoplasm or from within a membrane tubule, while segregating cargo throughout the process. Membrane fission processes include: a) the sorting of multivesicular bodies (MVB) in the endocytic pathway; cargoes destined for inclusion into the MVB pathway are covalently modified with ubiquitin, recognized by ubiquitin-binding domains in the early ESCRTs (ESCRT-0, -I, and -II) and sequestered into endosomal microdomains that bud into the endosome as intralumenal vesicles aided by ESCRT-III, b) downregulation of cell-surface receptors, c) repair of plasma membrane wounds, d) abscission of the cellular bridge during cytokineses, d) nuclear envelope sealing by annular fusion and e) budding of virions (especially HIV-1) from the plasma membrane. The ESCRT machinery seems to play an indirect role in the proper functioning of cellular polarity and migration, the miRNA machinery and gene expression regulation. ESCRT-0 binds to and clusters ubiquitinated cargo for delivery into MVBs, and recruits clathrin, ubiquitin ligases, and deubiquitinating enzymes. ESCRT-0 recruits ESCRT-I which engages ESCRT-II to nucleate ESCRT-III polymerization. VPS4A/B complex, also known as ESCRT-IV, disassembles ESCRT-III to recycle its subunits. The ESCRT-III complex facilitates changes in membrane architecture by oligomerizing to form spiral, filament-like tubules, accumulation of which is associated with membrane constriction and fission. Disassembly of ESCRT-III by VPS4A/B may be a required step for fission.

Properties: TSG101, VPS28, and VPS37 form a headpiece region consisting of three pairs of antiparallel helices, one pair from each subunit, spread out in the shape of a fan. There is some evidence of selectivity of pairings of VPS37 and MVB12/UBAP1 family members within ESCRT-I.

Gene Ontology: ESCRT I complex (GO:0000813); endosome membrane (GO:0010008); multivesicular body assembly (GO:0036258); protein transport to vacuole involved in ubiquitin-dependent protein catabolic process via the multivesicular body sorting pathway (GO:0043328); membrane fission (GO:0090148)